Lipoteichoic acid biosynthesis in Streptococcus pyogenes serotype M12 (strain MGAS9429)

Class: Cell wall biogenesis

Member: D-alanine--D-alanyl carrier protein ligase, gene dltA (MGAS9429_Spy1115), UniProt Q1JLB7, EC 6.2.1.54
  holo-[D-alanyl-carrier protein] + D-alanine + ATP = D-alanyl-[D-alanyl-carrier protein] + AMP + diphosphate [RHEA:55132]
  Location: Cytoplasm
  Evidence for the pathway: by sequence model
Member: D-alanyl carrier protein, gene dltC (MGAS9429_Spy1113), UniProt Q1JLB9
  Location: Cytoplasm
  Function: Carrier protein involved in the D-alanylation of lipoteichoic acid (LTA). The loading of thioester-linked D-alanine onto DltC is catalyzed by D-alanine--D-alanyl carrier protein ligase DltA. The DltC-carried D-alanyl group is further transferred to cell membrane phosphatidylglycerol (PG) by forming an ester bond, probably catalyzed by DltD. D-alanylation of LTA plays an important role in modulating the properties of the cell wall in Gram-positive bacteria, influencing the net charge of the cell wall.
  Evidence for the pathway: by sequence model
